Disease: Atrial septal defect
KEGG disease H00546
Category: Congenital malformation

Atrial septal defect is an abnormal hole in the interatrial septum between right and left atria. Atrial septal defect is one of the most frequent types of malformations in congenital heart defect that arise from perturbations of cardiac development during embryogenesis. Multiple transcriptions factors that regulate cardiac development as well as various chemicals and maternal diseases have been implicated in the disease.

[Genes]
(ASD2) GATA4 (GATA binding protein 4)
(ASD3) MYH6 (myosin heavy chain 6)
(ASD4) TBX20 (T-box transcription factor 20)
(ASD5) ACTC1 (actin alpha cardiac muscle 1)
(ASD6) TLL1 (tolloid like 1)
(ASD7) NKX2-5 (NK2 homeobox 5)
(ASD8) CITED2 (Cbp/p300 interacting transactivator with Glu/Asp rich carboxy-terminal domain 2)
(ASD9) GATA6 (GATA binding protein 6)

[Pathways]
Cytoskeleton in muscle cells (hsa04820)

[Networks]
Cytoskeleton in muscle cells (nt06539)

[Classification]
Human diseases in ICD-11 classification > 20 Developmental anomalies > Structural developmental anomalies primarily affecting one body system > Structural developmental anomalies of the circulatory system > Structural developmental anomaly of heart or great vessels > LA8E  Congenital anomaly of atrial septum
Pathway-based classification of diseases > Cellular process > nt06539  Cytoskeleton in muscle cells

[Cross-references]
ICD-11: LA8E
MeSH: D006344
OMIM: 108800 607941 614089 611363 612794 613087 108900 614433 614475

[References]
Posch MG et al. Molecular genetics of congenital atrial septal defects. Clin Res Cardiol 99:137-47 (2010) doi:10.1007/s00392-009-0095-0
Vaughan CJ and Basson CT. Molecular determinants of atrial and ventricular septal defects and patent ductus arteriosus.
Garg V et al. GATA4 mutations cause human congenital heart defects and reveal an interaction with TBX5. Nature 424:443-7 (2003) PMID:12845333 [GATA4]
Ching YH et al. Mutation in myosin heavy chain 6 causes atrial septal defect. Nat Genet 37:423-8 (2005) PMID:15735645 [MYH6]
Kirk EP et al. Mutations in cardiac T-box factor gene TBX20 are associated with diverse cardiac pathologies, including defects of septation and valvulogenesis and cardiomyopathy. Am J Hum Genet 81:280-91 (2007) PMID:17668378 [TBX20]
Matsson H et al. Alpha-cardiac actin mutations produce atrial septal defects. Hum Mol Genet 17:256-65 (2008) PMID:17947298 [ACTC1]
Stanczak P et al. Mutations in mammalian tolloid-like 1 gene detected in adult patients with ASD. Eur J Hum Genet 17:344-51 (2009) PMID:18830233 [TLL1]
Schott JJ et al. Congenital heart disease caused by mutations in the transcription factor NKX2-5. Science 281:108-11 (1998) PMID:9651244 [NKX2-5]
Sperling S et al. Identification and functional analysis of CITED2 mutations in patients with congenital heart defects. Hum Mutat 26:575-82 (2005) PMID:16287139 [CITED2]
Lin X et al. A novel GATA6 mutation in patients with tetralogy of Fallot or atrial septal defect. J Hum Genet 55:662-7 (2010) PMID:20631719 [GATA6]
